MetaCyc pathway class: Nitrogen Compound Metabolism

ModelSEED biochemistry holds 81 reactions in this class.

Broader classes: Inorganic Nutrient Metabolism; Degradation/Utilization/Assimilation

Narrower classes: Ammonia Assimilation; Ammonia Oxidation; Denitrification; Nitrate Reduction; Nitrogen fixation; Taurine Degradation

Pathways whose reactions all fall in this class (41):
- ammonia assimilation cycle I (2 reactions)
- ammonia assimilation cycle II (2 reactions)
- ammonia assimilation cycle III (2 reactions)
- ammonia oxidation I (aerobic) (3 reactions)
- ammonia oxidation II (anaerobic) (5 reactions)
- ammonia oxidation III (3 reactions)
- ammonia oxidation IV (autotrophic ammonia oxidizers) (4 reactions)
- cyanate degradation (3 reactions)
- hypotaurine degradation (3 reactions)
- L-arginine degradation VII (arginase 3 pathway) (1 reactions)
- L-glutamate biosynthesis I (1 reactions)
- L-glutamate biosynthesis III (1 reactions)
- L-glutamate biosynthesis IV (1 reactions)
- L-glutamate biosynthesis V (1 reactions)
- L-glutamine biosynthesis I (1 reactions)
- L-glutamine degradation II (1 reactions)
- methane oxidation to methanol I (3 reactions)
- nitrate reduction I (denitrification) (10 reactions)
- nitrate reduction II (assimilatory) (3 reactions)
- nitrate reduction III (dissimilatory) (2 reactions)
- nitrate reduction IV (dissimilatory) (3 reactions)
- nitrate reduction IX (dissimilatory) (2 reactions)
- nitrate reduction V (assimilatory) (6 reactions)
- nitrate reduction VI (assimilatory) (4 reactions)
- nitrate reduction VII (denitrification) (10 reactions)
- nitrate reduction VIII (dissimilatory) (3 reactions)
- nitrate reduction VIIIb (dissimilatory) (5 reactions)
- nitrate reduction X (dissimilatory, periplasmic) (10 reactions)
- nitrifier denitrification (7 reactions)
- nitrite reduction (hemoglobin) (3 reactions)
- nitrite-dependent anaerobic methane oxidation (5 reactions)
- nitrogen fixation I (ferredoxin) (1 reactions)
- nitrogen fixation II (flavodoxin) (2 reactions)
- sulfoacetaldehyde degradation I (2 reactions)
- superpathway of ammonia assimilation (plants) (3 reactions)
- superpathway of taurine degradation (6 reactions)
- taurine degradation I (1 reactions)
- taurine degradation II (1 reactions)
- taurine degradation III (1 reactions)
- taurine degradation IV (1 reactions)
- urea cycle (5 reactions)